Text mining of the figure suggests these Homo sapiens genes: MTOR, NOTCH1, MAML1, HES1

Caption: The effect of corilagin on the Notch-mTOR signaling pathway in cholangiocarcinoma. NICD is notch intracellular domain.
Paper: Corilagin in Cancer: A Critical Evaluation of Anticancer Activities and Molecular Mechanisms. Ashutosh Gupta, et al. Molecules. 2019 Sep;24(18):3399. PMC6767293, F3
Pathway figure: The effect of corilagin on the Notch-mTOR signaling pathway in cholangiocarcinoma
